Pathway figure: Mechanosensitive Piezo1 Channel Evoked-Mechanical Signals in Atherosclerosis
Paper: Mechanosensitive Piezo1 Channel Evoked-Mechanical Signals in Atherosclerosis. Shafiu A Umar Shinge, et al. J Inflamm Res. 2021;14:3621-3636. PMC8328000, F3
Candidate Homo sapiens genes, from OCR of the figure and alias matching: PECAM1, CDH1, CDH10, CDH11, CDH12, CDH13, CDH15, CDH16, CDH17, CDH18, CDH19, CDH2, CDH20, CDH22, CDH24, CDH3, CDH4, CDH5, CDH6, CDH7, CDH8, CDH9, ICAM1, PIEZO1, FOS, FOSB, JUN, JUNB, JUND, MAPK1, DYM, ATP8A2, MAPK8, MAPK9, MAPK10, VEGFA, VEGFB, VEGFC, VEGFD, PGF, PDGFA, PDGFB, PDGFC, PDGFD, NFKB1, RELA, SYT1, GORASP1, WNK1, CD40, ARHGEF7, ASCC1, H3P40, IL1B, CXCL10, CXCL11, CXCL12, CXCL13, CXCL14, CXCL9, PF4, CXCL1, CXCL2, CXCL3, CXCL5, CXCL6, CXCL8, PPBP

Caption: Piezo1 flow induced proatherogenic signaling mechanism: schematic diagram demonstrating disturbed/oscillatory (pro-atherogenic flow) activation of the Piezo1 channel, leading to Ca2+ influx followed by the activation of JNK, NF-KB, p50 and p65, ERK2 pathway. And the atherogenic gene expression, growth factors VEGF/PDGF, proinflammatory chemokines, cytokines. And cellular adhesion molecules, which result in the activation of immune cells, inflammatory cell recruitment, and ECs and SMCs proliferation and migration, leading to endothelial inflammation, increased permeability, cell damage, plaque formation, and atherosclerosis development.
